Pathway figure: Resveratrol fuels HER2 and ERAlpha-positive breast cancer behaving as proteasome inhibitor
Paper: Resveratrol fuels HER2 and ERα-positive breast cancer behaving as proteasome inhibitor. Cristina Andreani, et al. Aging (Albany NY). 2017 Feb;9(2):508-520. PMC5361678, F6
Candidate Homo sapiens genes, from OCR of the figure and alias matching: PTEN, SRC, MTOR, RICTOR, DEPTOR

Caption: Our data show that resveratrol down-regulates ERα and lowers the chymotrypsin-like activity of the 20S proteasome in HER2+/ERα+ breast cancer, leading to an increased accumulation of Δ16HER2, which efficiently couples to HER3 and activates the PI3K-AKT-mTOR pathway. In particular, Δ16HER2/HER3 heterodimers trigger the mTORC1/p70S6K/4EBP1 signaling axis inducing an up-regulation of protein synthesis and cell growth. On the other hand, resveratrol inhibits mTORC2 and promotes phosphorylation of PTEN, reducing its catalytic activity, thereby enhancing PI3K-mediated AKT activation, while feedback loops compensate it.
